# Isopimaradienol <=> Isopimaradienal
KEGG reaction R09113

Equation
Isopimaradienol <=> Isopimaradienal

Compounds
* Isopimaradienol (C18221, C20H32O)
* Isopimaradienal (C18222, C20H30O)

Substrate-product pairs
* Isopimaradienol / Isopimaradienal (RC00893)

Pathways
* Diterpenoid biosynthesis (map00904)
* Biosynthesis of secondary metabolites (map01110)

Enzymes
* (EC 1.14.13.-)
